Equation: (6S)-5,6,7,8-tetrahydrofolyl-(gamma-L-Glu)(n) + L-glutamate + ATP = (6S)-5,6,7,8-tetrahydrofolyl-(gamma-L-Glu)(n+1) + ADP + phosphate + H(+)
Participants:
- (6S)-5,6,7,8-tetrahydrofolyl-(gamma-L-Glu)(n): POLYMER:14738; formula C14H15N6O3(C5H6NO3)n, charge (-1)(-1)n; polymer of CHEBI:141005
- L-glutamate [L-glutamate(1−)]: CHEBI:29985; formula C5H8NO4, charge -1; SMILES [NH3+][C@@H](CCC(=O)[O-])C(=O)[O-]
- ATP [ATP(4−)]: CHEBI:30616; formula C10H12N5O13P3, charge -4; SMILES Nc1ncnc2c1ncn2[C@@H]1O[C@H](COP(=O)([O-])OP(=O)([O-])OP(=O)([O-])[O-])[C@@H](O)[C@H]1O
- (6S)-5,6,7,8-tetrahydrofolyl-(gamma-L-Glu)(n+1): POLYMER:14740; formula C14H15N6O3(C5H6NO3)n+1, charge (-1)(-1)n+1; polymer of CHEBI:141005
- ADP [ADP(3−)]: CHEBI:456216; formula C10H12N5O10P2, charge -3; SMILES Nc1ncnc2c1ncn2[C@@H]1O[C@H](COP(=O)([O-])OP(=O)([O-])[O-])[C@@H](O)[C@H]1O
- phosphate [hydrogenphosphate]: CHEBI:43474; formula HO4P, charge -2; SMILES O=P([O-])([O-])O
- H(+) [hydron]: CHEBI:15378; formula H, charge 1; SMILES [H+]
Status: approved, chemically balanced.

Enzymes curated in Swiss-Prot (33 proteins, 30 organisms):
- Arabidopsis thaliana (Mouse-ear cress): FPGS2 (F4J2K2; experimental; PMID:11752472); FPGS1 (F4K2A1; experimental; PMID:11752472); FPGS3 (Q8W035; experimental; PMID:11752472)
- Escherichia coli (strain K12): folC (P08192; experimental; PMID:18232714)
- Homo sapiens (Human): FPGS (Q05932; experimental; PMID:1409616, PMID:17875718, PMID:18672898, PMID:8408018, PMID:8408020, PMID:8662720)
- Lacticaseibacillus casei (Lactobacillus casei): fpgS (P15925; experimental; PMID:6138353)
- Mus musculus (Mouse): Fpgs (P48760; experimental; PMID:11772020, PMID:6548641, PMID:7592937)
- Neurospora crassa (strain ATCC 24698 / 74-OR23-1A / CBS 708.71 / DSM 1257 / FGSC 987): met-6 (O13492; experimental; PMID:7766162)
- Saccharomyces cerevisiae (strain ATCC 204508 / S288c) (Baker's yeast): RMA1 (P36001); MET7 (Q08645; experimental; PMID:10775416, PMID:10799479)
- Bacillus subtilis (strain 168): folC (Q05865; by similarity)
- Bos taurus (Bovine): FPGS (A6H751)
- Buchnera aphidicola subsp. Acyrthosiphon pisum (strain APS) (Acyrthosiphon pisum symbiotic bacterium): folC (P57265; by similarity)
- Buchnera aphidicola subsp. Baizongia pistaciae (strain Bp): folC (Q89AT2; by similarity)
- Buchnera aphidicola subsp. Schizaphis graminum (strain Sg): folC (Q8K9X3; by similarity)
- Caenorhabditis elegans: F25B5.6 (Q09509)
- Candida albicans (Yeast): MET7 (Q9Y893)
- Cricetulus griseus (Chinese hamster) (Cricetulus barabensis griseus): FPGS (Q924L9)
- Dictyostelium discoideum (Social amoeba): folC (Q54CY5)
- Haemophilus influenzae (strain ATCC 51907 / DSM 11121 / KW20 / Rd): folC (P43775; by similarity)
- Halobacterium salinarum (strain ATCC 700922 / JCM 11081 / NRC-1) (Halobacterium halobium): folP (Q9HS44)
- Haloferax volcanii (strain ATCC 29605 / DSM 3757 / JCM 8879 / NBRC 14742 / NCIMB 2012 / VKM B-1768 / DS2) (Halobacterium volcanii): folCP (D4GW05)
- Mycobacterium tuberculosis (strain ATCC 25618 / H37Rv): folC (I6Y0R5; by similarity)
- Saccharomyces cerevisiae (strain AWRI1631) (Baker's yeast): MET7 (B5VSC3; by similarity)
- Saccharomyces cerevisiae (strain AWRI796) (Baker's yeast): MET7 (E7KIA3; by similarity)
- Saccharomyces cerevisiae (strain FostersB) (Baker's yeast): MET7 (E7Q9C7; by similarity)
- Saccharomyces cerevisiae (strain FostersO) (Baker's yeast): MET7 (E7NMM0; by similarity)
- Saccharomyces cerevisiae (strain Lalvin EC1118 / Prise de mousse) (Baker's yeast): MET7 (C8ZGZ3; by similarity)
- Saccharomyces cerevisiae (strain Lalvin QA23) (Baker's yeast): MET7 (E7KUJ4; by similarity)
- Saccharomyces cerevisiae (strain RM11-1a) (Baker's yeast): MET7 (B3LJR0; by similarity)
- Saccharomyces cerevisiae (strain YJM789) (Baker's yeast): MET7 (A6ZP80; by similarity)
- Saccharomyces cerevisiae (strain Zymaflore VL3) (Baker's yeast): MET7 (E7QKX4; by similarity)
- Schizosaccharomyces pombe (strain 972 / ATCC 24843) (Fission yeast): met7 (O74742)

Literature: PMID:17875718, PMID:1409616, PMID:7592937, PMID:8408018, PMID:18672898, PMID:8662720, PMID:8408020, PMID:18232714

Enzyme classification: EC 6.3.2.17, tetrahydrofolate synthase
Gene Ontology function: GO:0004326 tetrahydrofolylpolyglutamate synthase activity
Cross-references: EcoCyc FOLYLPOLYGLUTAMATESYNTH-RXN; MetaCyc FOLYLPOLYGLUTAMATESYNTH-RXN; KEGG R04241
Rhea entry RHEA:10580.
